# C1b-C1b:C5a+*-*+C6a:C5a-C5a; C5a-C5a:S2a+*-*+S2a:C1b+O5a-C1b+O5a
KEGG reaction class RC02931 (atom-type changes at the reaction centre, the different atoms and the matched atoms)

## Substrate-product pairs
Malonyl-CoA / 3,5,7,9,11,13,15-Heptaoxo-hexadecanoyl-[acp]
Malonyl-CoA / 3,5,7,9,11,13,15-Heptaoxo-octadecanoyl-[acp]
Malonyl-CoA / 3,5,7,9,11,13,15,17,19-Nonaoxo-eicosanoyl-[acp]
Malonyl-CoA / 3,5,7,9,11,13,15,17,19-Nonaoxo-henicosanoyl-[acp]
Malonyl-CoA / 3,5,7,9,11,13,15,17,19-Nonaoxo-docosanoyl-[acp]
Malonyl-CoA / 18-Carbamoyl-3,5,7,9,11,13,15,17-octaoxooctadecanoyl-[acp]

## Reactions
Acetyl-CoA + 7 Malonyl-CoA + Acyl-carrier protein <=> 3,5,7,9,11,13,15-Heptaoxo-hexadecanoyl-[acp] + 7 CO2 + 7 CoA (R06635)
Butanoyl-CoA + 7 Malonyl-CoA + Acyl-carrier protein <=> 3,5,7,9,11,13,15-Heptaoxo-octadecanoyl-[acp] + 7 CO2 + 7 CoA (R06637)
Malonamoyl-CoA + 8 Malonyl-CoA + Acyl-carrier protein <=> 18-Carbamoyl-3,5,7,9,11,13,15,17-octaoxooctadecanoyl-[acp] + 8 CO2 + 9 CoA (R06641)
10 Malonyl-CoA + Acyl-carrier protein <=> 3,5,7,9,11,13,15,17,19-Nonaoxo-eicosanoyl-[acp] + 10 CO2 + 10 CoA (R06643)
Propanoyl-CoA + 9 Malonyl-CoA + Acyl-carrier protein <=> 3,5,7,9,11,13,15,17,19-Nonaoxo-henicosanoyl-[acp] + 9 CO2 + 9 CoA (R06644)
Butanoyl-CoA + 9 Malonyl-CoA + Acyl-carrier protein <=> 3,5,7,9,11,13,15,17,19-Nonaoxo-docosanoyl-[acp] + 9 CO2 + 9 CoA (R06645)
8 Malonyl-CoA + Acyl-carrier protein <=> 3,5,7,9,11,13,15-Heptaoxo-hexadecanoyl-[acp] + 8 CO2 + 8 CoA (R09258)

## Pathways
Metabolic pathways (rn01100)
Biosynthesis of secondary metabolites (rn01110)

## Orthologs
minimal PKS ketosynthase (KS/KS alpha) [EC:2.3.1.- 2.3.1.260 2.3.1.235] (K05551)
minimal PKS chain-length factor (CLF/KS beta) [EC:2.3.1.- 2.3.1.260 2.3.1.235] (K05552)
minimal PKS acyl carrier protein (K05553)
